MNXR155643: Diacylglycerol kinase(16:0/20:4(5Z,8Z,11Z,14Z))

Reaction: 1,2-Diacyl-sn-glycerol(16:0/20:4(5Z,8Z,11Z,14Z)) + ATP = 1-hexadecanoyl-2-5,8,11,14-eicosatetraenoyl-sn-glycerol-3-phosphate + ADP
Not balanced or not checked.
Compounds:
- 1,2-Diacyl-sn-glycerol(16:0/20:4(5Z,8Z,11Z,14Z)) (MNXM1091516; biggM:12dgr160204n6)
- ATP (MNXM3; chebi:30616), C10H12N5O13P3, charge -4, SMILES NC1=NC=NC2=C1N=CN2[C@@H]1O[C@H](COP(=O)([O-])OP(=O)([O-])OP(=O)([O-])[O-])[C@@H](O)[C@H]1O
- 1-hexadecanoyl-2-5,8,11,14-eicosatetraenoyl-sn-glycerol-3-phosphate (MNXM1093530; biggM:pa160204n6)
- ADP (MNXM40333; chebi:456216), C10H12N5O10P2, charge -3, SMILES NC1=NC=NC2=C1N=CN2[C@@H]1O[C@H](COP(=O)([O-])OP(=O)([O-])[O-])[C@@H](O)[C@H]1O

The same reaction in each source database:
- BiGG DAGK_PALM_ARA_c (Diacylglycerol kinase(16:0/20:4(5Z,8Z,11Z,14Z))): ADP C10H12N5O10P2 + H+ + 1-hexadecanoyl-2-5,8,11,14-eicosatetraenoyl-sn-glycerol-3-phosphate = ATP C10H12N5O13P3 + 1,2-Diacyl-sn-glycerol(16:0/20:4(5Z,8Z,11Z,14Z))
